Amiodarone
Pan troglodytes, Comparative Toxicogenomics Database, MeSH D000638

Interactions in context:
- Amiodarone inhibits the reaction [CYP3A4 protein results in increased oxidation of 7-benzyloxy-4-trifluoromethylcoumarin] (PMID 19299527)
